Candidate Mus musculus genes, from OCR of the figure and alias matching: Areg, Src, ac, ras, Apk

Caption: Ligand-independent and ligand-dependent transactivation of epidermal growth factor receptor (EGFR)/MAPK3/1 pathway in pig cumulus cells by FSH. The binding of FSH to the Gq class of G-protein coupled receptors (GPCRs) results in the activation of protein kinase C (PKC) and SRC that phosphorylates EGFR in its intracellular domain. It is not clear whether this phosphorylation leads to receptor dimerization []. The SRC-mediated phosphorylation is associated with activation of the RAS/RAF/MEK1 pathway and rapid activation of MAPK3/1, but it may not lead to full phosphorylation of the intracellular domain and activation of all pathways known to be associated with EGFR TK activity [,]. FSH also binds to the Gs class of GPCRs and activates adenylyl cyclase, which leads to an increase in cAMP and activation of PKA. This PKA activity is required for the synthesis of the AREG pro-peptides [], which are cleaved at the plasma level by TACE/ADAMs metalloproteinases and released outside the cumulus cells into the extracellular space. The active forms of AREG serve as ligands for EGFR, which leads to dimerization of the receptor, full phosphorylation of its intracellular domain and activation of downstream signaling pathways, including the MAPK3/1, PKC and PI3K pathways. The transcription- and ligand synthesis-dependent process of EGFR/MAPK3/1 activation requires 1–2 h to be activated [] and operates in cumulus cells for an extended period of time. MAPK3/1 may thus be involved in events occurring in minutes after the exposure of follicular cells to gonadotropins, such as gap junction closure through connexin phosphorylation [] and the regulation of cGMP level in follicular cells [,,], as well as in delayed events such as the regulation of steroidogenesis and cumulus expansion []. MEK: MEK1/2; MAPK: MAPK3/1; MMP: matrix metalloproteinases; AC: adenylyl cyclase.
Paper: Mechanisms of FSH- and Amphiregulin-Induced MAP Kinase 3/1 Activation in Pig Cumulus-Oocyte Complexes During Maturation In Vitro. Radek Prochazka, et al. Int J Mol Sci. 2019 Mar;20(5):1179. PMC6429514, F4
Pathway figure: Ligand-independent and ligand-dependent transactivation of epidermal growth factor receptor (EGFR)/MAPK3/1 pathway in pig cumulus cells by FSH
